Translation initiation factor IF-2 (infB, b3168, UniProt P0A705)

Organism: Escherichia coli K-12 MG1655
General function: translational initiation
Specific function: One of the essential components for the initiation of protein synthesis. Protects formylmethionyl-tRNA from spontaneous hydrolysis and promotes its binding to the 30S ribosomal subunits. Also involved in the hydrolysis of GTP during the formation of the 70S ribosomal complex.

Gene Ontology
Function: cytoplasm; GTP binding; GTPase activity; guanosine tetraphosphate binding; membrane; ribosomal small subunit binding; translation initiation factor activity; translational initiation